L-methionine biosynthesis via salvage pathway in Shigella boydii serotype 18 (strain CDC 3083-94 / BS512)

Class: Amino-acid biosynthesis

Sub-pathway: S-methyl-5-thio-alpha-D-ribose 1-phosphate from S-methyl-5'-thioadenosine (hydrolase route)
Step 1 of 2: 5'-methylthioadenosine/S-adenosylhomocysteine nucleosidase, gene mtnN (SbBS512_E0151), UniProt B2U303, EC 3.2.2.9
  S-adenosyl-L-homocysteine + H2O = S-(5-deoxy-D-ribos-5-yl)-L-homocysteine + adenine [RHEA:17805]
  S-methyl-5'-thioadenosine + H2O = 5-(methylsulfanyl)-D-ribose + adenine [RHEA:13617]
  5'-deoxyadenosine + H2O => 5-deoxy-D-ribose + adenine [RHEA:29859]
  Evidence for the pathway: by sequence model
